Balhimycin biosynthetic gene cluster (DoBISCUIT) (part 2 of 3)

strain DSM 5908

- bhaA (Balhi_00140, Y16952 38634-40109, +): halogenase. 3.4 other modification
  PMID 10390204: Identification and analysis of the balhimycin biosynthetic gene cluster and its use for manipulating glycopeptide biosynthesis in Amycolatopsis mediterranei DSM5908. (Antimicrob Agents Chemother. , 1999) PMID 11880037: Glycopeptide biosynthesis in Amycolatopsis mediterranei DSM5908: function of a halogenase and a haloperoxidase/perhydrolase. (Chem Biol. , 2002) PMID 15342578: Biosynthesis of chloro-beta-hydroxytyrosine, a nonproteinogenic amino acid of the peptidic backbone of glycopeptide antibiotics. (J Bacteriol. , 2004) Curator's comment: [PMID: 10390204](1999) Amycolatopsis mediterranei DSM5908からグリコペプチド系抗生物質balhimycinの生合成に関する9,882bpのDNA断片を同定。そこにoxyA-bgtfCまで7つのcomplete genesを同定した。 BhaAはpyrrolnitrin生合成の芳香族前駆体の塩素化を担うhalogenase PrnCに似ている。BhaAに関しては配列解析のみ。 --- [PMID: 11880037](2002) bhaAの8.5kb下流にあるORF(bhp)が明らかになった。BhaAとBhpはbalhimycin生合成でのClの取り込みを担う酵素として検討された。 in-frame欠損株を作成して解析。bhp欠損株ではbalhimycinを生産しなくなる。bhaA欠損株ではグリコシル化されているが塩素化されていないbalhimycinを生産した。 よってhalogenase BhaAのみがbalhimycinの塩素化に必要である。 --- [PMID: 15342578](2004) beta-hydroxytyrosine (beta-HT)形成に関与するoxyDのmutantを利用して、塩素化の起こるタイミングを調査している。 oxyD mutantに塩素化されていないbeta-HTを与えると、塩素化されたbalhimycinが合成された。tyrosine前駆体がBhaAの天然基質であるなら塩素化されたbalhimycinは得られないはずなので、遊離beta-HTより早期生合成段階での塩素化反応は除外される。 また、遊離beta-HTが塩素化されてchloro-beta-HT (CHT)が形成されるかを確認するため、oxyD mutantにCHTを与えて培養したが活性のある化合物は産生されず、CHTはNRPSの基質として使用されなかった。 以上から、塩素化は遊離beta-HTの段階より後、たぶんbalhimycin heptapeptide coreの非リボソーム合成の際に起こると考えられる。 Related Reference ACC G4V4R7 NITE Va
- bgtfA (Balhi_00150, Y16952 40192-41382, +): glycosyltransferase. dehydrovancosamine Bht6; 2.3 modification addition of sugar moiety
  PMID 10390204: Identification and analysis of the balhimycin biosynthetic gene cluster and its use for manipulating glycopeptide biosynthesis in Amycolatopsis mediterranei DSM5908. (Antimicrob Agents Chemother. , 1999) PMID 12874381: Structure of the TDP-epi-vancosaminyltransferase GtfA from the chloroeremomycin biosynthetic pathway. (Proc Natl Acad Sci U S A. , 2003) Curator's comment: [PMID: 10390204](1999) Amycolatopsis mediterranei DSM5908からグリコペプチド系抗生物質balhimycinの生合成に関する9,882bpのDNA断片を同定。そこにoxyA-bgtfCまで7つのcomplete genesを同定した。 BgtfA-Cはglycosyltransferasesへの類似を示した。BgtfAはA82846B(chloroeremomycin)産生菌由来GtfAにとても似ていることから、GtfAに類似した機能、すなわちbalhimycinのaa6へdehydrovancosamineを付加すると考えられる。 しかしbgtfA geneが不活化されていないbgtfB mutantでの産物は糖残基を含まなかった。この理由として、BgtfAはaa4でglycosylateされた基質しか認識できないからか、mutant作成で使用したpromoterによるantisenseのような影響が挙げられている。 --- [PMID: 12874381](2003) chloroeremomycin生合成の際のdTDP-epi-vancosaminyltransferase GtfAの結晶構造解析。 GtfAはaglyconeのBht6に4-epi-vancosamineを付着させるdTDP-epi-vancosaminyltransferaseに割り当てられている。 活性測定に使用されているのはbalhimycin GtfAで、monoglycosylated cosubstrateであるdesvancosaminyl vancomycinに4-epi-vancosamineを付加して4-epi-balhimycinを形成することが確認されている。vancomycinに対する活性は検出されなかったので、GtfAはGtfBの次(2番目)に働くglycosyltransferaseであると示唆される。 Related Reference ACC P96558 NITE Chlor_00120 PmId PMID 9115410: Production of hybrid glycopeptide antibiotics in vitro and in Streptomyces toyocaensis. (Chem Biol. , 1997) PMID 12874381: Structure of the TDP-epi-vancosaminyltransferase GtfA from the chloroeremomyci
- bgtfB (Balhi_00160, Y16952 41447-42676, +): putative glycosyltransferase. D-glucose Hpg4; 2.3 modification addition of sugar moiety; EC 2.4.1.310
  PMID 10390204: Identification and analysis of the balhimycin biosynthetic gene cluster and its use for manipulating glycopeptide biosynthesis in Amycolatopsis mediterranei DSM5908. (Antimicrob Agents Chemother. , 1999) Curator's comment: Amycolatopsis mediterranei DSM5908からグリコペプチド系抗生物質balhimycinの生合成に関する9,882bpのDNA断片を同定。そこにoxyA-bgtfCまで7つのcomplete genesを同定した。 BgtfA-Cはglycosyltransferasesへの類似を示した。BgtfBはGtfB, GtfEと似ていることから、同じ機能をする可能性が高い。 bgtfB不活化mutantは抗菌活性を示した。質量分析の結果から、この株で産生された4つの化合物(HD1-4)はすべて、glycosylationされていないが架橋があるようだ。 Related Reference ACC P96559 NITE Chlor_00130 PmId PMID 9115410: Production of hybrid glycopeptide antibiotics in vitro and in Streptomyces toyocaensis. (Chem Biol. , 1997) PMID 11294642: Tandem action of glycosyltransferases in the maturation of vancomycin and teicoplanin aglycones: novel glycopeptides. (Biochemistry. , 2001) PMID 11470430: Structure of the UDP-glucosyltransferase GtfB that modifies the heptapeptide aglycone in the biosynthesis of vancomycin group antibiotics. (Structure. , 2001) PMID 19549605: Chimeric glycosyltransferases for the generation of hybrid glycopeptides. (Chem Biol. , 2009) Curator's comment: BLAST id85% Amycolatopsis orientalis (Nocardia orientalis)_gtfB Vancomycin aglycone glucosyltransferase (EC:2.4.1.310) --- [PMID: 9115410](1997) ・A82846B(chloroeremomycin)産生菌A. orientalis A82846由来 gtfA, gtfB, gtfC ・vancomycin産生菌A. orientalis C329.4由来 gtfD, gtfE のクローニング、配列解析、E. coli発現して得た未精製抽出物を用いたGtfB, GtfEの活性測定など。 配列解析から、GtfBとGtfEは同じ機能を持
- bgtfC (Balhi_00170, Y16952 42824-44053, +): putative glycosyltransferase. derivative; 2.3 modification addition of sugar moiety
  PMID 10390204: Identification and analysis of the balhimycin biosynthetic gene cluster and its use for manipulating glycopeptide biosynthesis in Amycolatopsis mediterranei DSM5908. (Antimicrob Agents Chemother. , 1999) Curator's comment: Amycolatopsis mediterranei DSM5908からグリコペプチド系抗生物質balhimycinの生合成に関する9,882bpのDNA断片を同定。そこにoxyA-bgtfCまで7つのcomplete genesを同定した。 BgtfA-Cはglycosyltransferasesへの類似を示した。BgtfCはGtfC, GtfDと似ていることから、同じ機能をする可能性が高い。よってBgtfCはglucose残基にdehydrovancosamine残基を付加し、balhimycinのマイナー化合物をもたらすと考えられる。 Related Reference ACC P96560 NITE Chlor_00140 PmId PMID 11294642: Tandem action of glycosyltransferases in the maturation of vancomycin and teicoplanin aglycones: novel glycopeptides. (Biochemistry. , 2001) PMID 15070728: Characterization of a regiospecific epivancosaminyl transferase GtfA and enzymatic reconstitution of the antibiotic chloroeremomycin. (Proc Natl Acad Sci U S A. , 2004) PMID 16045364: A systematic investigation of the synthetic utility of glycopeptide glycosyltransferases. (J Am Chem Soc. , 2005) Curator's comment: BLAST id81% Amycolatopsis orientalis (Nocardia orientalis)_gtfC Glycosyltransferase GtfC (EC:2.4.1.-) --- [PMID: 11294642](2001) ・chloroeremomycin産生A. orientalis A82846由来GtfB, C ・vancomycin産生A. orientalis ATCC19795由来GtfD, E をコードする遺伝子をE. coliでサブクローニング、発現、精製し、活性の特徴づけをしている。 GtfC + vancomycin pseudoaglycone + UDP-4-epi-vancosamineから、vancomycinの4-epi-vancosamine誘導体であるepivancomycinが産生された。 --- [PMID: 15070728](2004) GtfAをE. coliで発現、精製して特徴づけている。 ・ hepta
- dvaC (Balhi_00180, Y16952 44087-45313, +): putative dTDP-3-amino-4-keto-2,3,6-trideoxy-D-glucose C-3 C-methyltransferase. dehydrovancosamine; 2.3 modification addition of sugar moiety; EC 2.1.1.-
  PMID 10390204: Identification and analysis of the balhimycin biosynthetic gene cluster and its use for manipulating glycopeptide biosynthesis in Amycolatopsis mediterranei DSM5908. (Antimicrob Agents Chemother. , 1999) Curator's comment: Amycolatopsis mediterranei DSM5908からグリコペプチド系抗生物質balhimycinの生合成に関する9,882bpのDNA断片を同定。そこにoxyA-bgtfCまで7つのcomplete genesと1つのincomplete geneを同定した。 incomplete gene orfX' はタンパクのN末部分118aaをコードする。 A82846B(chloroeremomycin)生合成gene clusterのORF14と、vancomycin生合成gene clusterのhydroxylase B、daunorubicin/doxorubicinの生合成酵素DnrXに似ている。 Related Reference ACC P96561 NITE Chlor_00150 PmId PMID 11035791: Deoxysugars in glycopeptide antibiotics: enzymatic synthesis of TDP-L-epivancosamine in chloroeremomycin biosynthesis. (Proc Natl Acad Sci U S A. , 2000) Curator's comment: BLAST id93% Amycolatopsis orientalis (Nocardia orientalis) PCZA361.22 ORF14(EvaC)に相当するentry. dTDP-4-keto-6-deoxy-D-glucoseからdTDP-L-epivancosamineを生合成する5つの酵素を、E.coliで発現・精製し、特徴づけしている。 ORF23はdTDP-6-deoxy-4-keto-D-glucoseを基質として、2,6-dideoxy-3,4-diketo-dTDP sugarの分解化合物をもたらした。ORF23とORF25の組み合わせは、C-3アミノ基がequatorialなdTDP-3-amino-2,3,6-trideoxy-D-threo-hexopyranos-4-uloseをもたらした。さらにORF14を加えた組み合わせで補助基質としてSAMを使用すると、C-3メチル基がequatorialなdTDP-3-amino-2,3,6-trideoxy-3-C-methyl-D-erythro-hexopyranos-4-uloseをもたらした。 また、ORF14によるdTDP-3-amino-2,3,6-trideoxy-D-threo-hexopyranos-4-uloseのC-methylationが、1.14ppmでのmethyl peakによって確認された。 すべての結果から提唱されている経路は次の通り。 dTDP-4-keto-6-deoxy-D-glucose ↓ ORF23(EvaA): C-2 deoxygenation ↓ ORF25(
- Balhi_00190 (Y16952 45409-46233, +): hypothetical protein. 5.4 hypothetical protein
  note: orf2
  PMID 18482700: The role of cep15 in the biosynthesis of chloroeremomycin: reactivation of an ancestral catalytic function. (Chem Biol. , 2008) Curator's comment: Amycolatopsis balhimycina Putative uncharacterized protein このORFを同定した論文は不明。 --- [PMID: 18482700](2008) teicoplanin cluster orf2*と似ていて紛らわしいので、balhimycin cluster orf2 を bal2 としてこの論文では扱っている。 PMID: 17044690でCep15(= chloroeremomycin Orf15)はdTDP-glucose形成を触媒するglucose-1-phosphate thymidyltransferaseとして機能すると提唱されているが、このとき見られた低いnucleotidyltransferase活性はホストのE.coliに由来すると考えられた。よって精製したCep15で想定されたnucleotidyltransferase or deacetylaseの触媒活性を確認。Cep15はどちらの活性も持たず、chloroeremomycin生合成で明らかな役割を持たない。 teicoplanin産生株のorf2* in-frame deletion mutantはteicoplaninを産生しなくなる。cep15の代わりに遺伝子操作しやすいbal2のin-frame deletion mutantを作成したが、wild株と変わらずbalhimycinを産生した。 deacetylasesとわかっているOrf2* and Dbv21と配列比較したところ、Cep15とBal2はmetal-binding Hisの代わりにAsnを持っていた。Orf2*のHisをAsnに置換すると不活性になった。逆にCep15のN164H mutantは活性のあるdeacetylaseとなった。 Related Reference ACC O52804 NITE Chlor_00160 PmId PMID 18482700: The role of cep15 in the biosynthesis of chloroeremomycin: reactivation of an ancestral catalytic function. (Chem Biol. , 2008) Curator's comment: BLAST id82% Amycolatopsis orientalis (Nocardia orientalis) PCZA361.23 Cep15に相当するentry. 実験内容は上記参照。
- bmt (Balhi_00200, Y16952 46265-47119, +): putative SAM-dependent N-methyltransferase. Leu1; 3.2 modification methylation; EC 2.1.1.-
  PMID 12404385: The Biosynthesis of Vancomycin-Type Glycopeptide Antibiotics-The Order of the Cyclization Steps This work was supported by the Deutsche Forschungsgemeinschaft (SFB 323) and by a grant of the EU (MEGATOP, QLK3-1999-00650). R. D. S. gratefully acknowledges the support of a Feodor-Lynen Fellowship granted by the Alexander-von-Humboldt Stiftung. We thank Corina Bihlmaier and Volker Pfeifer for help with transformation and Southern hybridization, J. A. Moss (La Jolla (USA)) for critical comments on the manuscript and Prof. Dr. M. E. Maier and Prof. Dr. H.-P. Fiedler (Tubingen) for generous support. (Angew Chem Int Ed Engl. , 2001) PMID 12596194: Vancomycin assembly: nature's way. (Angew Chem Int Ed Engl. , 2003) Curator's comment: Amycolatopsis balhimycina_bmt Putative N-methyl transferase このORFを同定した論文は不明。 --- [PMID: 12596194](2003) グリコペプチド系抗生物質の生合成に関するレビュー。 PMID: 12404385で、balhimycin生合成において架橋形成を担う遺伝子のmutant株で蓄積した線状の前駆体と部分的に架橋形成された前駆体はN-メチル化されていなかったことから、N-メチル化はおそらく完全に架橋形成がされた後に起こり、それからglycosylationが起こると示唆される。 (しかしPMID: 12404385では、完全に環化されていないbicyclic C-O-D-O-E ring中間体が、1LeuのN-methylationと、4HpgのO-glycosylationの基質となりえることがわかっている。) Related Reference ACC O52805 NITE Chlor_00170 PmId PMID 19389626: Structure and function of the glycopeptide N-methyltransferase MtfA, a tool for the biosynthesis of modified glycopeptide antibiotics. (Chem Biol. , 2009) Curator's comment: BLAST id78% Amycolatopsis orientalis (Nocardia orientalis) PCZA361.24 Orf16/MtfAに相当するentry. --- [PMIDなし]E
- pgat (Balhi_00210, Y16952 48404-47100, -): aminotransferase. Dpg Hpg; 2.1 modification addition of extender units; EC 2.6.1.-
  PMID 11495926: A polyketide synthase in glycopeptide biosynthesis: the biosynthesis of the non-proteinogenic amino acid (S)-3,5-dihydroxyphenylglycine. (J Biol Chem. , 2001) Curator's comment: balhimycinのaglycone構成アミノ酸(S)-3,5-dihydroxyphenylglycine(Dpg)の生合成についての報告。 DpgA, DpgB, DpgC, and DpgDによって産生される3,5-dihydroxyphenylglyoxylic acidにアミノ基を転移してDpgをもたらすtransaminase geneとしてpgatを調査。pgatは、chloroeremomycin生合成gene clusterの4-hydroxyphenylglycine (Hpg) aminotransferase gene hpgTに相当する。 in-frame deletionでPgatを不活化したmutant株JR1は、抗菌活性のある化合物を産生せず、3,5-dihydroxyphenylglyoxylic acidをwild株の10倍多く蓄積した。よってPgatはDpg生合成に関与する。 また、mutant株JR1はHpg と Dpgの両方の補充でのみbalhimycin産生を回復したので、Hpg と Dpgの生合成に関与する二重機能が想定される。 Related Reference ACC O52815 NITE Chlor_00180 PmId PMID 11137816: Biosynthesis of L-p-hydroxyphenylglycine, a non-proteinogenic amino acid constituent of peptide antibiotics. (Chem Biol. , 2000) Curator's comment: BLAST id91% Amycolatopsis orientalis PCZA361.25 --- [PMID: 11137816](2000) L-p-hydroxyphenylglycine(Hpg)はvancomycinグループの抗生物質のaglyconeで構造的役割をする。L-Hpgを生合成する経路に提唱された酵素の特徴づけを、chloroeremomycin生合成gene clusterのタンパクで確認している。 ORF17は多くのamino acid transaminasesに配列相同性があるので、p-hydroxybenzoylformate → L-Hpgへの変換を触媒するp-hydroxyphenylglycine transaminase (HpgT)であると仮定。 ORF17はHmoと同様にN末maltose binding protein(MBP) fusion proteinとして発現、精製し、補酵素PLPと共にアッセイに使用した。 まず、HpgTにより L-Hpg + p-hydroxyphenylpyruvate → p-hydroxybenzoylformate + tyrosine をもたらす逆方向反応が実証された。 次に順方向が検討され、p-hydroxymandelate(Hmo基質), L-tyrosine, Hmo, HpgTで
- bhp (Balhi_00220, Y16952 48610-49464, +): thioesterase. Bht unusual type; 1.4 Other
  PMID 11880037: Glycopeptide biosynthesis in Amycolatopsis mediterranei DSM5908: function of a halogenase and a haloperoxidase/perhydrolase. (Chem Biol. , 2002) PMID 19998400: The thioesterase Bhp is involved in the formation of beta-hydroxytyrosine during balhimycin biosynthesis in Amycolatopsis balhimycina. (Chembiochem. , 2010) Curator's comment: [PMID: 11880037](2002) bhaAの8.5kb下流にあるORF(bhp)が明らかになった。BhaAとBhpはbalhimycin生合成でのClの取り込みを担う酵素として検討され、BhaAのみがこれに必要とされることがわかった。 bhpでのin-frame deletion mutant(OP696)はbalhimycinを産生しなかったが、beta-hydroxytyrosineを補充するとbalhimycin産生を回復した。 よってbhpはbalhimycinの前駆体であるbeta-hydroxytyrosineの生合成に関与する。 Bhpのアミノ酸配列にputative thioesterase domainが検出されることから、thioester結合の加水分解によりBpsDからbeta-hydroxylated tyrosineを放出する機能が推測される。 --- [PMID: 19998400](2010) Bhpは、S-L-tyrosyl-N-acetyl cysteamine thioester (L-Tyr-SNAC)の15倍の効率で、S-beta-hydroxytyrosyl-N-acetyl cysteamine thioester (beta-OH-Tyr-SNAC)の加水分解を触媒することが示された。 よってBhpは、beta-OH-Tyr-S-PCP → 遊離beta-hydroxytyrosine (beta-OH-Tyr)への加水分解を高い基質特異性で触媒すると想像される。PCPに結合したままではNRPSに移されることができないと強く示唆される。
- bpsD (Balhi_00230, Y16952 49530-51275, +): L-tyrosine--PCP ligase/peptidyl carrier protein L-tyrosyl-PCP synthetase/peptidyl carrier protein. Bht; 1.4 Other
  modules and substrates: B1 tyrosine
  domain order (lower case is inactive): A - PCP
  PMID 11932455: Nonribosomal biosynthesis of vancomycin-type antibiotics: a heptapeptide backbone and eight peptide synthetase modules. (Microbiology. , 2002) PMID 20519494: Structural characterization of OxyD, a cytochrome P450 involved in beta-hydroxytyrosine formation in vancomycin biosynthesis. (J Biol Chem. , 2010) Curator's comment: [PMID: 11932455](2002) balhimycin生合成gene clusterにおけるbpsA, bpsB, bpsC, bpsD, orf1の同定。 遺伝子置換によるbpsD mutantはbalhimycinを産生しないが、遺伝子補完により回復する。 さらにBpsDの基質認識部位を様々なA domainの基質認識部位と比較したところ、tyrosineに特異的なdomainとクラスター形成したので、BpsDはchloro-beta-hydroxytyrosineの生合成に関与すると予測し検証した。bpsD mutantはbeta-hydroxytyrosine補充によってbalhimycin産生を回復したので、BpsDはbeta-hydroxytyrosine合成に関与する。 --- [PMID: 20519494](2010) 発現・精製して得たOxyDとBpsD_PCP domainを滴定し、P450吸収スペクトルのシフトで基質結合を確認している。OxyDはBpsD_PCPに結合したアミノ酸を、基質として結合する。
- oxyD (Balhi_00240, Y16952 51289-52479, +): cytochrome P450. Bht; 2.1 modification addition of extender units
  PMID 15342578: Biosynthesis of chloro-beta-hydroxytyrosine, a nonproteinogenic amino acid of the peptidic backbone of glycopeptide antibiotics. (J Bacteriol. , 2004) PMID 20519494: Structural characterization of OxyD, a cytochrome P450 involved in beta-hydroxytyrosine formation in vancomycin biosynthesis. (J Biol Chem. , 2010) Curator's comment: [PMID: 15342578](2004) oxyDはbeta-hydroxytyrosine(beta-HT)形成に関与するbhp, bpsDとオペロンを形成することから、この経路への関与を調査。 oxyDのin-frame deletion mutant株OP090は活性のある化合物を産生できなかったが、oxyD geneでの相補によりbalhimycin産生を回復する。 ・oxyD deletion mutant OP090 ・bhp deletion mutant OP696 ・bpsD disruption mutant BpsD-cat ・null mutant JR1 (blocked in HPG and DPG synthesis) を用いてcross-feeding実験を実施。OP090はJR1との組み合わせでのみbalhimycin産生を回復。よってOP090は OP696, BpsD-catと同じ経路、すなわちbeta-HT合成でブロックされることが実証された。 beta-HTを含んだ培地でOP090を培養するとbalhimycin産生を回復したこともふまえ、OP090がbeta-HT合成でブロックされることが明白に実証された。 --- [PMID: 20519494](2010) 発現・精製して得たOxyDとBpsD_PCP domainを滴定し、P450吸収スペクトルのシフトで基質結合を確認している。OxyDはBpsD_PCPに結合したアミノ酸を、基質として結合する。 OxyDの結晶構造を測定。この結果とアミノ酸配列から、OxyDのようなアミノ酸が結合したPCPsを酸化するP450sの共通motifを同定している。
- hmaS (Balhi_00250, Y16952 52645-53715, +): putative 4-hydroxymandelate synthase. Hpg; 2.1 modification addition of extender units; EC 1.13.11.46
  PMID 11137816: Biosynthesis of L-p-hydroxyphenylglycine, a non-proteinogenic amino acid constituent of peptide antibiotics. (Chem Biol. , 2000) PMID 18215022: Two roads diverged: the structure of hydroxymandelate synthase from Amycolatopsis orientalis in complex with 4-hydroxymandelate. (Biochemistry. , 2008) Curator's comment: BLAST id80% Amycolatopsis orientalis 4-hydroxymandelate synthase (EC:1.13.11.46) --- [PMID: 11137816](2000) L-p-hydroxyphenylglycine(Hpg)はvancomycinグループの抗生物質のaglyconeで構造的役割をする。L-p-hydroxyphenylglycineを生合成する経路に提唱された酵素の特徴づけを、chloroeremomycin生合成gene clusterのタンパクで確認している。 ORF21のアミノ酸配列は、酸化的チロシン分解の際にp-hydroxyphenylpyruvate → homogentisateへの変換を触媒するp-hydroxyphenylpyruvate dioxygenasesに似ている。 ORF21をN末His-tag付きapo型タンパクとして精製。過剰FeCl2でpreincubationすることでholo型を再構成し実験に使用している。このholo酵素は反応液中アスコルビン酸により活性型となる。 holo-ORF21は、p-hydroxyphenylpyruvate → p-hydroxymandelateへの変換を触媒することをHPLCで確認。L-p-hydroxyphenylglycine生合成経路の次の酵素ORF22(Hmo)とのin situ couplingにより、ベンジル位でのhydroxylateは立体特異的で、L-p-hydroxymandelateが得られることも確立されている。 Chorobaら(2000)も関連した報告をしていることが引用されているが、PubMedに未登録の論文である。この論文での命名に揃えて、ORF21は4-hydroxymandelate synthase(HmaS)と名付けられている。 --- [PMID: 18215022](2008) hydroxymandelate synthase (HMS)が形成する複合体の結晶構造解析。基質は同じだが産物の異なる4-hydroxyphenylpyruvate dioxygenase (HPPD)と比較している。